Reaction: Aldoifosfamide <=> Isophosphoramide mustard + Acrolein
KEGG reaction R08289

Equation:
Aldoifosfamide <=> Isophosphoramide mustard + Acrolein

Compounds:
Acrolein (C01471, C3H4O)
Aldoifosfamide (C16556, C7H15Cl2N2O3P)
Isophosphoramide mustard (C16559, C4H11Cl2N2O2P)

Substrate-product pairs:
Acrolein / Aldoifosfamide (RC02189)
Aldoifosfamide / Isophosphoramide mustard (RC02242)

Pathways:
Drug metabolism - cytochrome P450 (map00982)

Comment:
spontaneous
